Organism: Homo sapiens

Regulation collected from pathway and interaction resources:
1. HNF4A (Hepatocyte nuclear factor 4-alpha) inhibits [this gene product] [BioGRID, HINT, HPRD, Lit-BM-17, SPIKE, Wang; PMID 11535594, 10594021, 16455805, 16488887, 20516075, 27486225, 28128295, 15604093, 11679424, 14672953]
2. ESR1 (Estrogen receptor) activates [this gene product] [BioGRID, HINT, HPRD, Lit-BM-17, SignaLink3; PMID 11861507, 9773978, 10648597, 21071413, 23331499]
3. ESR2 (Estrogen receptor beta) activates [this gene product] [HPRD, SPIKE, SignaLink3; PMID 10648597, 9773978, 16189514, 23331499]
4. NR1I2 (Nuclear receptor subfamily 1 group I member 2) inhibits [this gene product] [Lit-BM-17, Wang; PMID 16455805]
5. PRKCZ (Protein kinase C zeta type) acts on [this gene product] [PhosphoSite, iPTMnet; PMID 23824184]
6. Signalling regulators without a cited paper, each activates [this gene product]: CAMK2D, SREBF1 [Wang]
7. NR1H4 (Bile acid receptor) induces transcription of [this gene product] [ARACNe-GTEx, DoRothEA-A, ExTRI, JASPAR, KEGG, NTNU.Curated, PAZAR, DoRothEA confidence A; PMID 11030332, 11518759, 11705994, 15692145, 15817812, 18842595, 20185821, 22345554, 22683342, 23546875, 23607861, 24498423]
8. NR5A2 (Nuclear receptor subfamily 5 group A member 2) induces transcription of [this gene product] [ExTRI, GEREDB, NTNU.Curated; PMID 10409629, 11518759, 11705994, 14627819, 17204240, 20375098, 20460755, 24498423]
9. ESR1 (Estrogen receptor) represses transcription of [this gene product] [ExTRI, IntAct, RegNetwork, SIGNOR, TRED, DoRothEA confidence D; PMID 10648597, 12842887, 25720568]
10. HNF4A (Hepatocyte nuclear factor 4-alpha) induces transcription of [this gene product] [ARACNe-GTEx, ENCODE-proximal, ExTRI, NTNU.Curated, PAZAR, DoRothEA confidence D; PMID 12842887, 16455805, 11679424]
11. JUN (Transcription factor Jun) induces transcription of [this gene product] [ENCODE-distal, ExTRI, GEREDB, NTNU.Curated, RegNetwork, TFactS, TRED, DoRothEA confidence D; PMID 12842887, 15292277, 19322021]
12. RXRA (Retinoic acid receptor RXR-alpha) induces transcription of [this gene product] [ENCODE-proximal, ExTRI, GEREDB, NTNU.Curated; PMID 15202934, 19111018, 23546875]
13. CLOCK (Circadian locomoter output cycles protein kaput) induces transcription of [this gene product] [ExTRI, NTNU.Curated, SIGNOR, TRRUST, DoRothEA confidence D; PMID 17204240, 20674862]
14. [this gene product] ([this gene product]) induces transcription of [this gene product] [ExTRI, GOA, NTNU.Curated; PMID 19085950, 20375098]
15. USF1 (Upstream stimulatory factor 1) induces transcription of [this gene product] [ENCODE-distal, ExTRI, NTNU.Curated; PMID 19720831, 21147283]
16. ATF6 (Cyclic AMP-dependent transcription factor ATF-6 alpha) induces transcription of [this gene product] [TRRUST, DoRothEA confidence D; PMID 18450959]
17. BMAL1 (Basic helix-loop-helix ARNT-like protein 1) induces transcription of [this gene product] [ExTRI, NTNU.Curated; PMID 17204240]
18. EP300 (Histone acetyltransferase p300) induces transcription of [this gene product] [ENCODE-distal, ENCODE-proximal, TRRUST; PMID 18842595]
19. ESRRA (Steroid hormone receptor ERR1) induces transcription of [this gene product] [ExTRI, NTNU.Curated; PMID 14627819]
20. FOXA2 (Hepatocyte nuclear factor 3-beta) induces transcription of [this gene product] [ENCODE-proximal, Pavlidis2021; PMID 26093302]
21. FOXM1 (Forkhead box protein M1) induces transcription of [this gene product] [ExTRI, NTNU.Curated; PMID 12842887]
22. FOXO1 (Forkhead box protein O1) induces transcription of [this gene product] [ExTRI, NTNU.Curated, Pavlidis2021; PMID 21081708]
23. GATA1 (Erythroid transcription factor) induces transcription of [this gene product] [ENCODE-distal, NTNU.Curated; PMID 12842887]
24. NCOA1 (Nuclear receptor coactivator 1) induces transcription of [this gene product] [IntAct; PMID 25720568]
25. NEUROD1 (Neurogenic differentiation factor 1) represses transcription of [this gene product] [NTNU.Curated; PMID 14627819]
26. NR5A1 (Steroidogenic factor 1) induces transcription of [this gene product] [ExTRI, NTNU.Curated, TFactS; PMID 14627819]
27. RELA (Transcription factor p65) induces transcription of [this gene product] [ExTRI, NTNU.Curated; PMID 19322021]
28. SIRT1 (NAD-dependent protein deacetylase sirtuin-1) represses transcription of [this gene product] [NTNU.Curated; PMID 20375098]
29. SREBF1 (Sterol regulatory element-binding protein 1) induces transcription of [this gene product] [ExTRI, NTNU.Curated, TFactS, TRRUST, DoRothEA confidence A; PMID 15123650]
30. SREBF2 (Sterol regulatory element-binding protein 2) induces transcription of [this gene product] [ExTRI, NTNU.Curated; PMID 15123650]
31. TCF3 (Transcription factor E2-alpha) induces transcription of [this gene product] [ExTRI, NTNU.Curated, Pavlidis2021; PMID 14627819]
32. hsa-miR-141-3p targets the mRNA of [this gene product] [miRTarBase; PMID 22314666]
33. Phosphorylation at Thr55 by PRKCZ [PhosphoSite]
34. Binding partners, no direction known: BFAR [KEGG]; EID1 [HINT, HPRD, Lit-BM-17; PMID 11964378, 14963109, 20516075]; HDAC1 [HINT, Wang; PMID 15835920, 17895379]; LST1 [KEGG]; PPARG [HPRD, SPIKE; PMID 11696534, 16189514]; SLCO1B1 [KEGG]

Intercellular roles and location: intracellular, ligand, receptor, secreted
NetPath pathways: Androgen receptor (AR)
SignaLink pathways: Nuclear hormone receptor

Target: NR0B2
Identifier: Q15466
Protein name: Nuclear receptor subfamily 0 group B member 2